Ortholog: Rho family, other
KEGG ortholog K07975

Functional classification:
  KEGG Orthology (KO) > Brite Hierarchies > Protein families: signaling and cellular processes > GTP-binding proteins
  GTP-binding proteins > Small (monomeric) G-proteins > Rho Family > Others

Genes in model organisms:
  Saccharomyces cerevisiae (budding yeast): RHO3, RHO4, RHO2, RHO5, RHO1
  Schizosaccharomyces pombe (fission yeast): rho2, rho3

Cross-references:
  COG: COG1100

References:
  Wendland J and Philippsen P. Cell polarity and hyphal morphogenesis are controlled by multiple rho-protein modules in the filamentous ascomycete Ashbya gossypii. Genetics 157:601-10 (2001)
